MNXR152527: UDP-glucose:N-hydroxy-2-phenylethanethioamide S-beta-D-glucosyltransferase

Reaction: UDP + (Z)-indolylmethyl desulfoglucosinolate = UDP-alpha-D-glucose + (Z)-2-(indol-3-yl)-1-thioacetohydroximate
Mass and charge balanced.
EC numbers: 2.4.1.195 (N-hydroxythioamide S-beta-glucosyltransferase)

The same reaction in each source database:
- KEGG R08164 (UDP-glucose:N-hydroxy-2-phenylethanethioamide S-beta-D-glucosyltransferase): Indolylmethylthiohydroximate + UDP-glucose <=> Indolylmethyl-desulfoglucosinolate + UDP
- MetaCyc RXN-1442: UDP-alpha-D-glucose + (Z)-2-(1H-indol-3-yl)-1-thioacetohydroximate => desulfoglucobrassicin + UDP
- Rhea 52152: (Z)-2-(indol-3-yl)-1-thioacetohydroximate + UDP-alpha-D-glucose = (Z)-indolylmethyl desulfoglucosinolate + UDP
- ModelSEED rxn11701 (UDP-glucose:N-hydroxy-2-phenylethanethioamide S-beta-D-glucosyltransferase; R08164; S-beta-D-glucosyltransferase; UDP-glucose:N-hydroxy-2-phenylethanethioamide): UDP-glucose + H+ + Indolylmethylthiohydroximate = UDP + Indolylmethyl-desulfoglucosinolate
- ModelSEED rxn23705 (RXN-1442.c): H+ + Indolylmethylthiohydroximate + UDP-GLUCOSE = UDP + Indolylmethyl-desulfoglucosinolate
